Organism: Brucella melitensis biotype 1 (strain ATCC 23456 / CCUG 17765 / NCTC 10094 / 16M)

Sub-pathway: L-homocysteine from S-adenosyl-L-homocysteine
Step 1 of 1: Adenosylhomocysteinase, gene ahcY (BMEI2029), UniProt Q8YE49, EC 3.13.2.1
  S-adenosyl-L-homocysteine + H2O = L-homocysteine + adenosine [RHEA:21708]
  Cofactors: NAD(+)
  Location: Cytoplasm
  Evidence for the pathway: by sequence model

Pathway: L-homocysteine biosynthesis (amino-acid biosynthesis) in Brucella melitensis biotype 1 (strain ATCC 23456 / CCUG 17765 / NCTC 10094 / 16M).
